MNXR165030: isethionate sulfite-lyase

Reaction: 2-hydroxyethane-1-sulfonate = H(+) + sulfite + acetaldehyde
Mass and charge balanced.
EC numbers: 4.4.1.38 (isethionate sulfite-lyase)

The same reaction in each source database:
- KEGG R12763 (isethionate sulfite-lyase): 2-Hydroxyethanesulfonate <=> Acetaldehyde + Sulfite
- MetaCyc RXN-20702: isethionate => acetaldehyde + sulfite + H+
- Rhea 60452: 2-hydroxyethane-1-sulfonate = acetaldehyde + sulfite + H(+)
- VMH ISETACSL: Isethionic acid => h + Acetaldehyde + Sulfite
